Organism: Homo sapiens
Source: DisGeNet, disease

Members (4):
1. KIF21A, PHOX2A, TUBB2B, TUBB3

Category: Congenital Fibrosis of the Extraocular Muscles